Histidine methyltransferases
Organism: Homo sapiens
Source: HGNC, mainclass

Members (5):
1. CARNMT1, DPH5, METTL18, METTL9, SETD3